Automatic matches of the figure's words to Homo sapiens gene names (unchecked): KLF4, SOX2, MYC, CCND1, CD44

Caption: JNK signaling enhances the compensatory proliferation of the neighboring cells, stem cells or cancer stem cells (CSCs). In response to stress signals, activated JNK induces the release of Wnt/BMP and IL-6 from the stressed cells in which an apoptotic response might be initiated but not yet completed, thus inducing a state of “undead” cells. The released Wnt/BMP and IL-6 interact with Fz and JAK complexes, respectively, on the surface of the neighboring cells, stem cells or CSCs, which is followed by the activations of the β-catenin/TCF and Stat3 signaling pathways in these cells. Both β-catenin/TCF and Stat3 are capable of enhancing the expression of the genes such as CCND1, OCT4, Sox2, KLF4, c-Myc, CD44, and others that are important for the cell proliferation and self-renewal of the stem cells or CSCs. There is a reciprocal positive feedback between Stat3 and JNK signaling in the non-stressed neighboring cells or stem cells. Alternatively, JNK can affect Stat3 through the suppression of Hpo/Wts (MST/LATS in mammals) to alleviate Yki (YAP in mammals) that can induce Stat3 through IL-6 signaling. Similarly, in addition to the regulation of the β-catenin/TCF pathway, the Wnt signaling can regulate the cell growth of stem cells by suppressing Notch, a repressor of c-Myc and other cell cycle genes. Circled arrow indicates a group of genes important for the self-renewal of the stem cells or CSCs.
Paper: JNK-induced apoptosis, compensatory growth and cancer stem cells. Fei Chen. Cancer Res. ;72(2):379-386. PMC3261582, F1
Pathway figure: JNK signaling enhances the compensatory proliferation of the neighboring cells, stem cells or cancer stem cells (CSCs)
